Piperonyl Butoxide
Caenorhabditis elegans, Comparative Toxicogenomics Database, MeSH D010882

Effects on cell and tissue processes:
- Piperonyl Butoxide affects meiotic chromosome separation (PMID 30763314)
